References for The Mpv17/Pmp22 4 TMS Putative Channel (Mpv17) Family (TC 1.A.126)
============================================================

Antonenkov, V.D., A. Isomursu, D. Mennerich, M.H. Vapola, H. Weiher, T. Kietzmann, and J.K. Hiltunen. (2015). The Human Mitochondrial DNA Depletion Syndrome Gene MPV17 Encodes a Non-selective Channel That Modulates Membrane Potential. J. Biol. Chem. 290: 13840-13861.
Egawa, K., H. Shibata, S. Yamashita, H. Yurimoto, Y. Sakai, and H. Kato. (2009). Overexpression and purification of rat peroxisomal membrane protein 22, PMP22, in Pichia pastoris. Protein Expr Purif 64: 47-54.
Giamberardino, C.D., J.L. Tenor, D.L. Toffaletti, J.R. Palmucci, W. Schell, J.K. Boua, C. Marius, K.E. Stott, S.L. Steele, W. Hope, D. Cilla, and J.R. Perfect. (2023). Pharmacodynamics of ATI-2307 in a rabbit model of cryptococcal meningoencephalitis. Antimicrob. Agents Chemother. e0081823. [Epub: Ahead of Print]
Holmgren, M. and L. Sheets. (2021). Influence of Mpv17 on Hair-Cell Mitochondrial Homeostasis, Synapse Integrity, and Vulnerability to Damage in the Zebrafish Lateral Line. Front Cell Neurosci 15: 693375.
Karadimas, C.L., T.H. Vu, S.A. Holve, P. Chronopoulou, C. Quinzii, S.D. Johnsen, J. Kurth, E. Eggers, L. Palenzuela, K. Tanji, E. Bonilla, D.C. De Vivo, S. DiMauro, and M. Hirano. (2006). Navajo neurohepatopathy is caused by a mutation in the MPV17 gene. Am J Hum Genet 79: 544-548.
Magyar, J.P., C. Ebensperger, N. Schaeren-Wiemers, and U. Suter. (1997). Myelin and lymphocyte protein (MAL/MVP17/VIP17) and plasmolipin are members of an extended gene family. Gene 189: 269-275.
Martorano, L., M. Peron, C. Laquatra, E. Lidron, N. Facchinello, G. Meneghetti, N. Tiso, A. Rasola, D. Ghezzi, and F. Argenton. (2019). The zebrafish orthologue of the human hepatocerebral disease gene plays pleiotropic roles in mitochondria. Dis Model Mech 12:.
Simske, J.S. (2013). Claudins reign: The claudin/EMP/PMP22/γ channel protein family in C. elegans. Tissue Barriers 1: e25502.
Trott, A. and K.A. Morano. (2004). SYM1 is the stress-induced Saccharomyces cerevisiae ortholog of the mammalian kidney disease gene Mpv17 and is required for ethanol metabolism and tolerance during heat shock. Eukaryot. Cell. 3: 620-631.